Possible Homo sapiens genes, matched automatically to the figure's text: LAT, GRB2, FOS

Caption: LAT in the TCR pathway enhances signal transduction by sequestering inhibitory factors through a LLPS mechanism. Upon antigen activation, the T-cell receptor (TCR) promotes the phosphorylation of LAT protein, mediated by its interaction with Grb2 and SOS proteins. This activation triggers the Ras signaling pathway and recruits PLC-γ1, ultimately enhancing cytokine production and calcium release from T-cell stores. Inhibition of LAT phosphorylation by the phosphatase CD45 results in the suppression of downstream signaling events. To ensure effective signal propagation, LAT forms clusters via the LLPS mechanism with its cooperative proteins, selectively enriching ZAP-70 while excluding a portion of CD45, effectively isolating the inhibitors of the reaction. Consequently, this creates a microenvironment that preserves a sustained phosphorylation state, promoting prolonged signaling and the release of calcium (Ca²+) ions following TCR activation. This figure is drawn by Figfraw(www.figdraw.com)
Paper: An Overview of Liquid-Liquid Phase Separation and Its Mechanisms in Sepsis. Meiling Cao, et al. J Inflamm Res. 2025;18(NA). PMC11927582, F2
Pathway figure: LAT in the TCR pathway enhances signal transduction by sequestering inhibitory factors through a LLPS mechanism
